Reaction: N(6),N(6),N(6)-trimethyl-L-lysyl(9)-[histone H3] (MNXM1091100) + 2 2-oxoglutarate (MNXM1368744) + 2 O2 (MNXM735438) = N(6)-methyl-L-lysyl(9)-[histone H3] (MNXM1091104) + 2 formaldehyde (MNXM1364673) + 2 CO2 (MNXM13) + 2 succinate (MNXM25)
Not balanced or not checked.
Compounds:
- N(6),N(6),N(6)-trimethyl-L-lysyl(9)-[histone H3] (MNXM1091100; rheaG:15538)
- 2-oxoglutarate (MNXM1368744; chebi:16810), C5H4O5, charge -2, SMILES O=C([O-])CCC(=O)C(=O)[O-]
- O2 (MNXM735438; chebi:15379), O2, charge 0, SMILES O=O
- N(6)-methyl-L-lysyl(9)-[histone H3] (MNXM1091104; rheaG:15542)
- formaldehyde (MNXM1364673; chebi:16842), CH2O, charge 0, SMILES [H]C([H])=O
- CO2 (MNXM13; chebi:16526), CO2, charge 0, SMILES O=C=O
- succinate (MNXM25; chebi:30031), C4H4O4, charge -2, SMILES O=C([O-])CCC(=O)[O-]

The same reaction in each source database:
- Rhea: N(6),N(6),N(6)-trimethyl-L-lysyl(9)-[histone H3] + 2 2-oxoglutarate + 2 O2 = N(6)-methyl-L-lysyl(9)-[histone H3] + 2 formaldehyde + 2 succinate + 2 CO2

Names: [histone H3]-trimethyl-L-lysine(9) demethylase
EC numbers: 1.14.11.66 ([histone H3]-trimethyl-L-lysine(9) demethylase)
Source identifiers: Rhea 60200
MetaNetX MNXR171456
